Glycine-binding to metabotropic glycine receptor GPR158 leads to inhibition of the GTPase activator activity of RGS7 (Human).
GO-CAM causal activity model. Organism: Homo sapiens.

Activities in causal order:
1. G protein-coupled glycine receptor activity, enabled by GPR158 [PMID 36996198]
   input: glycine zwitterion [PMID 36996198]
   occurs in: plasma membrane [PMID 31189666]
   part of: regulation of G protein-coupled receptor signaling pathway [PMID 36996198]
   directly negatively regulates (-) step 2 (RGS7 GTPase activator activity) [PMID 36996198]
2. GTPase activator activity, enabled by RGS7 [PMID 36996198]
   input: GNAO1 [PMID 36996198]
   occurs in: plasma membrane [PMID 10521509]
   part of: negative regulation of G protein-coupled receptor signaling pathway [PMID 36996198]
   directly positively regulates (+) step 3 (GNAO1 G protein activity) [PMID 36996198]
3. G protein activity, enabled by GNAO1 [GO_REF:0000024]
   occurs in: cytoplasmic side of plasma membrane [PMID 33408414]
   part of: adenylate cyclase-inhibiting G protein-coupled receptor signaling pathway [PMID 33408414]

Gene products: GNAO1, GPR158, RGS7